Organism: Homo sapiens
Source: miRTarBase
Content: experimentally tested microRNA to target interactions; genes are those of the organism named

Weak evidence from HITS-CLIP, PMID 19536157 (24):
- HACD4 (3-hydroxyacyl-CoA dehydratase 4)
- SOX9 (SRY-box transcription factor 9)
- NDUFAF3 (NADH:ubiquinone oxidoreductase complex assembly factor 3)
- MAPT (microtubule associated protein tau)
- TM9SF2 (transmembrane 9 superfamily member 2)
- KCNC3 (potassium voltage-gated channel subfamily C member 3)
- SPA17 (sperm autoantigenic protein 17)
- TRAF1 (TNF receptor associated factor 1)
- WIPF2 (WAS/WASL interacting protein family member 2)
- ALG9 (ALG9 alpha-1,2-mannosyltransferase)
- LRRC42 (leucine rich repeat containing 42)
- ASCL5 (achaete-scute family bHLH transcription factor 5)
- PPP1R12C (protein phosphatase 1 regulatory subunit 12C)
- PCDH17 (protocadherin 17)
- BASP1 (brain abundant membrane attached signal protein 1)
- KCNK5 (potassium two pore domain channel subfamily K member 5)
- DERL2 (derlin 2)
- RBM41 (RNA binding motif protein 41)
- PLA2G2C (phospholipase A2 group IIC)
- ADAMTS1 (ADAM metallopeptidase with thrombospondin type 1 motif 1)
- ERO1A (endoplasmic reticulum oxidoreductase 1 alpha)
- ABL2 (ABL proto-oncogene 2, non-receptor tyrosine kinase)
- ITPR2 (inositol 1,4,5-trisphosphate receptor type 2)
- SCRT1 (scratch family transcriptional repressor 1)

Weak evidence from HITS-CLIP, PMID 23313552 (18):
- DTWD2 (DTW motif tRNA-uridine aminocarboxypropyltransferase 2)
- ALG14 (ALG14 UDP-N-acetylglucosaminyltransferase subunit)
- ZSWIM7 (zinc finger SWIM-type containing 7)
- ZSCAN22 (zinc finger and SCAN domain containing 22)
- CARD8 (caspase recruitment domain family member 8)
- ZNF70 (zinc finger protein 70)
- MLXIP (MLX interacting protein)
- GPRC5A (G protein-coupled receptor class C group 5 member A)
- ENPP1 (ectonucleotide pyrophosphatase/phosphodiesterase 1)
- IRS2 (insulin receptor substrate 2)
- RNF24 (ring finger protein 24)
- LPP (LIM domain containing preferred translocation partner in lipoma)
- FNBP1 (formin binding protein 1)
- GNAS (GNAS complex locus)
- SMC1A (structural maintenance of chromosomes 1A)
- LRTOMT (leucine rich transmembrane and O-methyltransferase domain containing)
- IHO1 (interactor of HORMAD1 1)
- TVP23C (trans-golgi network vesicle protein 23 homolog C)

Weak evidence from HITS-CLIP, PMID 23824327 (37):
- ADPRH (ADP-ribosylarginine hydrolase)
- BAG4 (BAG cochaperone 4)
- BSN (bassoon presynaptic cytomatrix protein)
- C2orf15 (chromosome 2 open reading frame 15)
- C6orf132 (chromosome 6 open reading frame 132)
- CAPZA2 (capping actin protein of muscle Z-line subunit alpha 2)
- CCDC18 (coiled-coil domain containing 18)
- CD44 (CD44 molecule (IN blood group))
- DAAM2 (dishevelled associated activator of morphogenesis 2)
- ELOVL4 (ELOVL fatty acid elongase 4)
- EXTL3 (exostosin like glycosyltransferase 3)
- HMGB1 (high mobility group box 1)
- IGSF6 (immunoglobulin superfamily member 6)
- IMPG2 (interphotoreceptor matrix proteoglycan 2)
- KANK2 (KN motif and ankyrin repeat domains 2)
- KAT14 (lysine acetyltransferase 14)
- KIAA1549L (KIAA1549 like)
- LYRM7 (LYR motif containing 7)
- MAP7 (microtubule associated protein 7)
- MTARC2 (mitochondrial amidoxime reducing component 2)
- NOTCH1 (notch receptor 1)
- ODAPH (odontogenesis associated phosphoprotein)
- PDCD11 (programmed cell death 11)
- PEAR1 (platelet endothelial aggregation receptor 1)
- PHF1 (PHD finger protein 1)
- PTAR1 (protein prenyltransferase alpha subunit repeat containing 1)
- SLC25A4 (solute carrier family 25 member 4)
- SLFN12L (schlafen family member 12 like)
- SPPL3 (signal peptide peptidase like 3)
- STX1B (syntaxin 1B)
- SVEP1 (sushi, von Willebrand factor type A, EGF and pentraxin domain containing 1)
- TAOK1 (TAO kinase 1)
- TLNRD1 (talin rod domain containing 1)
- TM4SF20 (transmembrane 4 L six family member 20)
- ZMAT4 (zinc finger matrin-type 4)
- ZNF195 (zinc finger protein 195)
- ZNF512B (zinc finger protein 512B)

Weak evidence from HITS-CLIP, PMID 27418678 (2):
- ACTC1 (actin alpha cardiac muscle 1)
- MPI (mannose phosphate isomerase)

Weak evidence from HITS-CLIP, PMID 28735896 (3):
- THRB (thyroid hormone receptor beta)
- SEMA6D (semaphorin 6D)
- TNPO3 (transportin 3)

Weak evidence from PAR-CLIP, PMID 20371350 (8):
AKT3, CDCP1, ELOA, FZR1, G6PC1, MGAT5B, P2RX3, PYGB

Weak evidence from PAR-CLIP, PMID 21572407 (2):
- QSER1 (glutamine and serine rich 1)
- CHIC1 (cysteine rich hydrophobic domain 1)

Weak evidence from PAR-CLIP, PMID 22012620 (13):
BDP1, L3MBTL2, AOPEP, MRM3, BMS1, LGSN, KCNJ1, BORCS5, IFT54, BCAN, ZNF626, SLC1A7, ANGEL2

Weak evidence from PAR-CLIP, PMID 22291592 (2):
TRIM25, ARHGEF3

Weak evidence from PAR-CLIP, PMID 23446348 (4):
GTF3C6, IL6R, PIK3R1, ZNF345

Weak evidence from PAR-CLIP, PMID 23592263 (4):
- KCTD15 (potassium channel tetramerization domain containing 15)
- TECPR2 (tectonin beta-propeller repeat containing 2)
- H3-3B (H3.3 histone B)
- H3-5 (H3.5 histone)

Weak evidence from PAR-CLIP, PMID 26701625 (5):
- ATP6V0E1 (ATPase H+ transporting V0 subunit e1)
- CAPNS1 (calpain small subunit 1)
- MAFK (MAF bZIP transcription factor K)
- MEX3C (mex-3 RNA binding family member C)
- SCAMP4 (secretory carrier membrane protein 4)

Weak evidence from PAR-CLIP, PMID 27292025 (19):
- C21orf58 (chromosome 21 open reading frame 58)
- CASP8 (caspase 8)
- DSC3 (desmocollin 3)
- FAM227A (family with sequence similarity 227 member A)
- IMP4 (IMP U3 small nucleolar ribonucleoprotein 4)
- NANOG (Nanog homeobox)
- PCGF3 (polycomb group ring finger 3)
- PDE7A (phosphodiesterase 7A)
- PLEKHG2 (pleckstrin homology and RhoGEF domain containing G2)
- POTEG (POTE ankyrin domain family member G)
- POTEM (POTE ankyrin domain family member M)
- PRIM1 (DNA primase subunit 1)
- PROSER3 (proline and serine rich 3)
- RRP15 (ribosomal RNA processing 15 homolog)
- SLC25A25 (solute carrier family 25 member 25)
- SMIM17 (small integral membrane protein 17)
- ZNF324B (zinc finger protein 324B)
- ZNF460 (zinc finger protein 460)
- ZNF878 (zinc finger protein 878)

microRNA: hsa-miR-4793-5p
